1 reaction in ModelSEED biochemistry, ordered through shared intermediates.

1. NAD + (R,S)-2,3-butanediol <=> NADH + H+ + ACTN
  RXN-11034.c, rxn21328; EC 1.1.1.4; dG'0 2.3 +/- 0.9 kcal/mol (openTECR)

Name of this MetaCyc pathway: meso-butanediol biosynthesis II
Classes: Butanediol Biosynthesis; Fermentation to Alcohols; ; Generation of Precursor Metabolite and Energy
Contained in: superpathway of 2,3-butanediol biosynthesis